MNXR149063: hexanoyl-[acyl-carrier protein]:malonyl-[acyl-carrier-protein] C-acyltransferase (decarboxylating)

Reaction: CO2 (MNXM13) + 3-oxooctanoyl-acp (MNXM728611) + ACP (MNXM740696) = Hexanoyl-ACP (MNXM728621) + Malonyl-acyl-carrierprotein- (MNXM731940)
Not balanced or not checked.
Compounds:
- CO2 (MNXM13; chebi:16526), CO2, charge 0, SMILES O=C=O
- 3-oxooctanoyl-acp (MNXM728611; seedM:cpd11490)
- ACP (MNXM740696; seedM:cpd11493)
- Hexanoyl-ACP (MNXM728621; seedM:cpd11472)
- Malonyl-acyl-carrierprotein- (MNXM731940; seedM:cpd11492)
EC numbers: 2.3.1.179 (beta-ketoacyl-[acyl-carrier-protein] synthase II); 2.3.1.180 (beta-ketoacyl-[acyl-carrier-protein] synthase III); 2.3.1.41 (beta-ketoacyl-[acyl-carrier-protein] synthase I); 2.3.1.85 (fatty-acid synthase system); 2.3.1.86 (fatty-acyl-CoA synthase system)

The same reaction in each source database:
- ModelSEED rxn05350 (hexanoyl-[acyl-carrier protein]:malonyl-[acyl-carrier-protein] C-acyltransferase (decarboxylating); 3-oxo-octanoyl-[acyl-carrier protein] synthase; 3-oxoacyl-[acyl-carrier-protein] synthase; 3-oxoacyl-[acyl-carrier-protein] synthase (n-C8:0); 3-oxoacyl-[acyl-carrier-protein] synthase III, beta-ketoacyl-ACP synthase III / 3-ketoacyl-acyl carrier protein synthase III (KAS III); 3-oxoacyl-[acyl-carrier-protein] synthase homolog; 3oxoacyl-acp synthase (c8:0); C-acyltransferase (decarboxylating); R04957; hexanoyl-[acyl-carrier protein]:malonyl-[acyl-carrier-protein]): H+ + Hexanoyl-ACP + Malonyl-acyl-carrierprotein- = CO2 + 3-oxooctanoyl-acp + ACP
- ModelSEED rxn25640 (3-oxo-octanoyl-[acyl-carrier protein] synthase; 3-oxoacyl-[acyl-carrier-protein] synthase; 3-oxoacyl-[acyl-carrier-protein] synthase (n-C8:0); 3-oxoacyl-[acyl-carrier-protein] synthase III, beta-ketoacyl-ACP synthase III / 3-ketoacyl-acyl carrier protein synthase III (KAS III); 3-oxoacyl-[acyl-carrier-protein] synthase homolog; 3oxoacyl-acp synthase (c8:0); C-acyltransferase (decarboxylating); RXN-9523.m; hexanoyl-[acyl-carrier protein]:malonyl-[acyl-carrier-protein]; hexanoyl-[acyl-carrier protein]:malonyl-[acyl-carrier-protein] C-acyltransferase (decarboxylating)): H+ + Hexanoyl-ACP + Malonyl-acyl-carrierprotein- = CO2 + 3-oxooctanoyl-acp + ACP
- ModelSEED rxn31270 (3-oxoacyl-[acyl-carrier-protein] synthase III, chloroplast / beta-ketoacyl-ACP synthase III / 3-ketoacyl-acyl carrier protein synthase III (KAS III); 3-oxo-octanoyl-[acyl-carrier protein] synthase; 3-oxoacyl-[acyl-carrier-protein] synthase; 3-oxoacyl-[acyl-carrier-protein] synthase (n-C8:0); 3-oxoacyl-[acyl-carrier-protein] synthase III, beta-ketoacyl-ACP synthase III / 3-ketoacyl-acyl carrier protein synthase III (KAS III); 3-oxoacyl-[acyl-carrier-protein] synthase homolog; 3oxoacyl-acp synthase (c8:0); C-acyltransferase (decarboxylating); R_R04957_p; hexanoyl-[acyl-carrier protein]:malonyl-[acyl-carrier-protein]; hexanoyl-[acyl-carrier protein]:malonyl-[acyl-carrier-protein] C-acyltransferase (decarboxylating)): H+ + Hexanoyl-ACP + Malonyl-acyl-carrierprotein- = CO2 + 3-oxooctanoyl-acp + ACP
- ModelSEED rxn38485 (3-oxo-octanoyl-[acyl-carrier protein] synthase; 3-oxoacyl-[acyl-carrier-protein] synthase; 3-oxoacyl-[acyl-carrier-protein] synthase (n-C8:0); 3-oxoacyl-[acyl-carrier-protein] synthase III, beta-ketoacyl-ACP synthase III / 3-ketoacyl-acyl carrier protein synthase III (KAS III); 3-oxoacyl-[acyl-carrier-protein] synthase homolog; 3oxoacyl-acp synthase (c8:0); C-acyltransferase (decarboxylating); RXN-9523.e; hexanoyl-[acyl-carrier protein]:malonyl-[acyl-carrier-protein]; hexanoyl-[acyl-carrier protein]:malonyl-[acyl-carrier-protein] C-acyltransferase (decarboxylating)): H+ + Hexanoyl-ACP + Malonyl-acyl-carrierprotein- = CO2 + 3-oxooctanoyl-acp + ACP
